MNXR170242: reaction in the MetaNetX namespace

Reaction: CDP-choline (MNXM1103046) + 1,2-di-(9Z-octadecenoyl)-sn-glycerol (MNXM741599) = CMP (MNXM1103302) + 1,2-di-(9Z-octadecenoyl)-sn-glycero-3-phosphocholine (MNXM1364449) + H(+) (MNXM1)
Mass and charge balanced.
Compounds:
- CDP-choline (MNXM1103046; chebi:58779), C14H25N4O11P2, charge -1, SMILES C[N+](C)(C)CCOP(=O)([O-])OP(=O)([O-])OC[C@H]1O[C@@H](N2C=CC(N)=NC2=O)[C@H](O)[C@@H]1O
- 1,2-di-(9Z-octadecenoyl)-sn-glycerol (MNXM741599; chebi:52333), C39H72O5, charge 0, SMILES CCCCCCCC/C=C\CCCCCCCC(=O)OC[C@H](CO)OC(=O)CCCCCCC/C=C\CCCCCCCC
- CMP (MNXM1103302; chebi:60377), C9H12N3O8P, charge -2, SMILES NC1=NC(=O)N([C@@H]2O[C@H](COP(=O)([O-])[O-])[C@@H](O)[C@H]2O)C=C1
- 1,2-di-(9Z-octadecenoyl)-sn-glycero-3-phosphocholine (MNXM1364449; chebi:74669), C44H84NO8P, charge 0, SMILES CCCCCCCC/C=C\CCCCCCCC(=O)OC[C@H](COP(=O)([O-])OCC[N+](C)(C)C)OC(=O)CCCCCCC/C=C\CCCCCCCC
- H(+) (MNXM1; mnx:PROTON), H, charge 1, SMILES [H+]

The same reaction in each source database:
- Rhea 54240: CDP-choline + 1,2-di-(9Z-octadecenoyl)-sn-glycerol = 1,2-di-(9Z-octadecenoyl)-sn-glycero-3-phosphocholine + CMP + H(+)
